Nabumetone
Homo sapiens, Comparative Toxicogenomics Database, MeSH D000077430

Nabumetone results in increased expression of mRNA:
- FOS (PMID 12730611)
- HSPA7 (PMID 10328874)
- UTRN (PMID 22028826)

Nabumetone results in decreased expression of protein:
- BCL2 (PMID 16019514)

Nabumetone results in increased activity of protein:
- NR1I2 (PMID 25455453)

Nabumetone affects the expression of protein:
- SELL (PMID 12147693)

Nabumetone results in increased expression of protein:
- UTRN (PMID 22028826)
